APBB1IP (Homo sapiens): relations recorded in Comparative Toxicogenomics Database
This database curates links between chemicals and genes. Its gene-to-gene pairs are inferred by rule, often only because both genes are linked to the same chemical, so the cited papers may not show a direct effect.

APBB1IP has its expression controlled by NOG [PMID 27188386]; PPARA [PMID 19710929].
APBB1IP is affected by 2,3,7,8-tetrachlorodibenzodioxine [PMID 20106945, 34747641]; 2-palmitoylglycerol [PMID 37199045]; 4,4'-sulfonyldiphenol [PMID 34186270]; 8-Br-cAMP [PMID 22079614]; Aflatoxin B2 alpha [PMID 30157460]; Arsenic Trioxide [PMID 20458559]; Bisphenol B [PMID 34186270]; CGP 52608 [PMID 28238834]; O-methyleugenol [PMID 32234424]; S-(1,2-dichlorovinyl)-L-cysteine [PMID 35811015]; aflatoxin B1 [PMID 20106945, 30157460]; all-trans-retinoic acid [PMID 33167477]; arsenite(3-) [PMID 23974009]; benzo[a]pyrene [PMID 20064835, 22228805, 22316170, 27901495, 32234424]; bisphenol A [PMID 31601247]; bisphenol F [PMID 34186270]; butanal [PMID 26079696]; cyclosporin A [PMID 20106945]; dorsomorphin [PMID 27188386]; ethylparaben [PMID 37690743]; formaldehyde [PMID 27905399]; fulvestrant [PMID 31601247]; ivermectin [PMID 32959892]; lipopolysaccharide [PMID 35811015]; nickel atom [PMID 25583101].
APBB1IP is affected by paracetamol [PMID 21420995, 29067470]; phenobarbital [PMID 19159669]; pirinixic acid [PMID 19710929]; potassium chromate [PMID 22714537]; sulforaphane [PMID 31838189]; temozolomide [PMID 31758290]; valproic acid [PMID 23179753, 24383497, 26272509, 27188386, 28001369].
APBB1IP is in a complex with RORA.